ZNF230 (zinc finger protein 230)
Signalling relations curated in SPIKE. Organism: Homo sapiens.

- Interacts with: NDEL1 (Y2H) [PMID 17043677, 17145710]